Caption: Metabolic process in the hydrogenosome of both trichomonas and anaerobic fungi. The dotted line is the main metabolic pathway of trichomonas hydrogenosomes. The blue line represents the main hydrogenosomal metabolism pathway of anaerobic fungi. The black line is the common metabolic pathway of both of them. The red line shows a suspected H2 generation pathway, and it commonly exits in both. I. malic enzyme; II. pyruvate: ferredoxin oxidoreductase (PFO); III. pyruvate formate lyase (PFL); IV. acetate: succinyl CoA-transferase; V. succinyl-CoA synthetase; VI. ferredoxin hydrogenase; VII. bifurcating hydrogenase; VIII. hydrogen dehydrogenase.
Paper: Hydrogenosome, Pairing Anaerobic Fungi and H2-Utilizing Microorganisms Based on Metabolic Ties to Facilitate Biomass Utilization. Jing Ma, et al. J Fungi (Basel). 2022 Apr;8(4):338. PMC9026988, F5
Pathway figure: Hydrogenosome, Pairing Anaerobic Fungi and H2-Utilizing Microorganisms Based on Metabolic Ties to Facilitate Biomass Utilization
